IRAK3: innate immunity interactions
Curated in InnateDB. Organism: Homo sapiens.

CASP6 interacts with IRAK3 (physical association). anti bait coimmunoprecipitation, monocyte, peripheral blood, PMID 21098228
Cleavage reaction involving CASP6 and IRAK3 (protein cleavage; CASP6 as enzyme, IRAK3 as enzyme target). protease assay, epithelial cell, embryonic kidney cell line, PMID 21098228
Complex of 3 interactors (physical association). anti tag coimmunoprecipitation, epithelial cell, embryonic kidney cell line, PMID 21903422
Complex of 3 interactors (physical association). anti tag coimmunoprecipitation, epithelial cell, kidney, PMID 12150927
IRAK3 interacts with JUN (physical association). chromatin immunoprecipitation assay, bronchial epithelial cell, bronchial epithelium, PMID 22154382
IRAK3 interacts with TRAF6 (physical association). anti bait coimmunoprecipitation, monocyte, peripheral blood, PMID 21098228; affinity chromatography technology, PMID 10383454
MYD88 physically interacts with IRAK3 (physical interaction). anti tag coimmunoprecipitation, kidney cell line, PMID 10383454; anti tag coimmunoprecipitation, epithelial cell, kidney, PMID 12150927; coimmunoprecipitation, PMID 10383454
Phosphorylation of IRAK3 by IRAK1 (phosphorylation; IRAK1 as enzyme, IRAK3 as enzyme target). in-gel kinase assay, PMID 10383454
TMED7 physically interacts with IRAK3 (physical interaction). anti tag coimmunoprecipitation, kidney cell line, PMID 12721283
TRAF6 physically interacts with IRAK3 (physical interaction). anti tag coimmunoprecipitation, kidney cell line, PMID 10383454; coimmunoprecipitation, PMID 10383454